Organism: Bacillus subtilis 168
Source: SubtiWiki

Genes in order:
1. ytqA
2. ytqB

Operon: ytqA to ytqB operon
